trehalose-trans-methoxy-mono-mycolate (cpd26569) in ModelSEED biochemistry

formula C98H190O14, charge 0, mass 1590.0; SMILES CCCCCCCCCCCCCCCCCCCCCCCCCCC(C(=O)OC[C@H]1O[C@H](O[C@H]2O[C@H](CO)[C@@H](O)[C@H](O)[C@H]2O)[C@H](O)[C@@H](O)[C@@H]1O)[C@H](O)CCCCCCCCCCCCCCCC1CC1C(C)CCCCCCCCCCCCCCCC(OC)C(C)CCCCCCCCCCCCCCCCCC; InChIKey AMROMUFVHNPOEQ-BZZONOHYSA-N

MetaCyc CPD1G-1346

Formed in:
- H2O + 6-O-trans-methoxy-mycolyl-trehalose-6-phosphate => Phosphate + trehalose-trans-methoxy-mono-mycolate (rxn26562, EC 3.1.3.12)
- H2O [inside] + ATP [inside] + trehalose-trans-methoxy-mono-mycolate [inside] => ADP [inside] + Phosphate [inside] + H+ [inside] + trehalose-trans-methoxy-mono-mycolate [outside] (rxn26665, EC 3.6.3.-)
Consumed in:
- 2 trehalose-trans-methoxy-mono-mycolate <=> TRHL + trehalose-trans-methoxy-di-mycolate (rxn26544, EC 2.3.1.-)
- trehalose-trans-methoxy-mono-mycolate + Mycobacterial-Arabinogalactans <=> TRHL + arabinogalactan-trans-methoxy-mycolate (rxn26574, EC 2.3.1.-)